MalI regulon
Escherichia coli str. K-12 substr. MG1655, RegPrecise 3

Biological process: Maltose utilization
Regulator family: LacI
Regulator locus tag: b1620
Regulog: MalI - Enterobacteriales
Regulator type: Transcription factor
Regulation mode: repressor
Size: 3 genes in 2 operons
Method: comparative genomics reconstruction; positions are relative to the first gene's start codon

Regulated operons:
- malX-malY. Sites: CAGATAAAACGTTTTACCTT at -146 (score 6.7); TTGATAAAACGTTTTATCTT at -68 (score 6.5). Genes: malX (b1621): PTS system, maltose and glucose-specific IIC component (EC 2.7.1.69) / PTS system, maltose and glucose-specific IIB component (EC 2.7.1.69); malY (b1622): Cystathionine beta-lyase (EC 4.4.1.8) / Maltose regulon modulator.
- malI. Sites: AAGATAAAACGTTTTATCAA at -126 (score 7); AAGGTAAAACGTTTTATCTG at -48 (score 6.5). Genes: malI (b1620): Maltose regulon regulatory protein MalI.
